A KEGG ortholog group

Pathways
* MAPK signaling pathway - fly (map04013)
* Ras signaling pathway (map04014)

Functional classification
* KEGG Orthology (KO) > Brite Hierarchies > Protein families: metabolism > Protein kinases
* Enzymes > 2. Transferases > 2.7  Transferring phosphorus-containing groups > 2.7.11  Protein-serine/threonine kinases > 2.7.11.1  non-specific serine/threonine protein kinase
* Protein kinases > Serine/threonine kinases: TKL group > RAF family [OT]

This ortholog is kinase suppressor of Ras 2.
KEGG ortholog K18529
Symbol: KSR2
EC: 2.7.11.1

Genes in model organisms
* Homo sapiens (human): KSR2
* Mus musculus (house mouse): Ksr2
* Drosophila melanogaster (fruit fly): ksr
* Rattus norvegicus (rat): Ksr2
* Danio rerio (zebrafish): ksr2

References
* Channavajhala PL et al. Identification of a novel human kinase supporter of Ras (hKSR-2) that functions as a negative regulator of Cot (Tpl2) signaling. J Biol Chem 278:47089-97 (2003) doi:10.1074/jbc.M306002200
* Brennan DF et al. A Raf-induced allosteric transition of KSR stimulates phosphorylation of MEK. Nature 472:366-9 (2011) doi:10.1038/nature09860
